Organism: Yersinia pseudotuberculosis serotype IB (strain PB1/+)

Sub-pathway: XMP from xanthine
Step 1 of 1: Xanthine-guanine phosphoribosyltransferase, gene gpt (YPTS_0943), UniProt B2K658, EC 2.4.2.-, 2.4.2.22
  guanine + 5-phospho-alpha-D-ribose 1-diphosphate => GMP + diphosphate [RHEA:25424]
  xanthine + 5-phospho-alpha-D-ribose 1-diphosphate => XMP + diphosphate [RHEA:10800]
  hypoxanthine + 5-phospho-alpha-D-ribose 1-diphosphate => IMP + diphosphate [RHEA:17973]
  Cofactors: Mg(2+)
  Location: Cell inner membrane; Peripheral membrane protein
  Evidence for the pathway: by sequence model

Pathway: XMP biosynthesis via salvage pathway (purine metabolism) in Yersinia pseudotuberculosis serotype IB (strain PB1/+).
